# frdABCD

Organism: Escherichia coli K-12 MG1655
Source: RegulonDB 14.5
Location: 4379007-4382318, reverse strand
Promoter sequences: the transcription start is the capital letter

Genes in order:
1. frdA (b4154): fumarate reductase flavoprotein subunit
2. frdB (b4153): fumarate reductase [Fe-S] protein
3. frdC (b4152): fumarate reductase membrane protein FrdC
4. frdD (b4151): fumarate reductase membrane protein FrdD

Transcription units:
- frdA, frdB, frdC, frdD, from promoter frdAp2 (sigma38), start -94 from frdA, sequence taaaaaaatcgatctcgtcaaatttcagacttatccatcagactatactgttgtacctatAaaggagcagtggaatagcgt; activated by FNR, DcuR-P; repressed by NarL-phosphorylated; ends at a mapped terminator. Weak evidence, PMID 2999070, 6251026, 7961411, 8576043, 29468195, 31964733, 23820558.
- frdA, frdB, frdC, frdD, from promoter frdAp (sigma70), start -94 from frdA, sequence taaaaaaatcgatctcgtcaaatttcagacttatccatcagactatactgttgtacctatAaaggagcagtggaatagcgt; activated by DcuR-P, FNR; repressed by NarL-phosphorylated; ends at a mapped terminator. Weak evidence, PMID 2999070, 6251026, 7961411, 8576043, 29468195, 31964733, 23820558.
